fumagillin
Homo sapiens, Comparative Toxicogenomics Database, MeSH C026211

Fumagillin results in decreased activity of protein:
- METAP1, METAP2 (PMID 14534293)

Interactions in context:
- [fumagillin results in decreased activity of [METAP1 protein co-treated with METAP2 protein]] which results in decreased metabolism of YWHAG protein (PMID 14534293)

Effects on cell and tissue processes:
- [sodium arsenite affects lipid metabolic process] which results in increased abundance of fumagillin, in Hep G2 Cells (PMID 38734222)
